# 2,2'-Bisphenol F
KEGG compound C14747
Also called: Bis(2-hydroxyphenyl)methane

## Properties
- Formula: C13H12O2
- Exact mass: 200.0837
- Mol weight: 200.23

## Cross-references
- CAS: 2467-02-9
- PubChem: 17395745
- ChEBI: 34207
- NIKKAJI: J80.494K
